FABP3 (fatty acid binding protein 3, muscle and heart (mammary-derived growth inhibitor))
Signalling relations curated in SPIKE. Organism: Homo sapiens.

- Upstream: PPARA activates (+) FABP3 by transcription regulation [Qu 2010, PMID 20813756]
- Interacts with: PLSCR1 (IP) [PMID 16713569]; TNNI3K (Y2H) [PMID 12721663]; VPS28 (IP) [PMID 16169070]